Atg16l1 (MGI:MGI:1924290)
GO-CAM causal activity model. Organism: Mus musculus.

Annotated activities:
- Atg16l1 acts causally upstream of or within corpus callosum development [PMID 29078390]
- Atg16l1 acts causally upstream of or within protein localization to phagophore assembly site [PMID 24954904]
- Atg16l1 acts causally upstream of or within negative stranded viral RNA replication [PMID 24550300]
- Atg16l1 acts causally upstream of or within xenophagy [PMID 24954904]
- Atg16l1 acts causally upstream of or within protein lipidation involved in autophagosome assembly [PMID 24954904]
- Atg16l1 acts causally upstream of or within autophagosome assembly [PMID 12665549]
- Atg16l1 has protein binding; input Wipi2 [PMID 24954904]
- Atg16l1 has protein binding; input Atg16l1 [PMID 12665549]
- Atg16l1 has protein binding; input Rb1cc1 [PMID 24954904]
- Atg16l1 has protein binding; input Atg5 [PMID 12665549]
Other statements:
- Atg16l1 (located in autophagosome membrane) [PMID 21220506]
- Atg16l1 (located in autophagosome) [PMID 12665549]